MNXR191389: dimethylsulfone monooxygenase

Reaction: 2 FMNH2 + 3 H(+) + dimethyl sulfone + 2 O2 = 2 FMN + formaldehyde + methanesulfonate + 2 H2O
Mass and charge balanced.
Compounds:
- FMNH2 (MNXM1107623; chebi:57618), C17H21N4O9P, charge -2, SMILES CC1=C(C)C=C2C(=C1)NC1=C(NC(=O)NC1=O)N2C[C@H](O)[C@H](O)[C@H](O)COP(=O)([O-])[O-]
- H(+) (MNXM1; mnx:PROTON), H, charge 1, SMILES [H+]
- dimethyl sulfone (MNXM3978; chebi:9349), C2H6O2S, charge 0, SMILES CS(C)(=O)=O
- O2 (MNXM735438; chebi:15379), O2, charge 0, SMILES O=O
- FMN (MNXM1364147; chebi:17621), C17H21N4O9P, charge 0, SMILES CC1=C(C)C=C2C(=C1)N=C1C(=O)NC(=O)N=C1N2C[C@H](O)[C@H](O)[C@H](O)COP(=O)(O)O
- formaldehyde (MNXM1364673; chebi:16842), CH2O, charge 0, SMILES [H]C([H])=O
- methanesulfonate (MNXM1485; chebi:25224), CH3O3S, charge -1, SMILES [H]C([H])([H])S(=O)(=O)[O-]
- H2O (WATER; mnx:WATER), H2O, charge 0, SMILES [H]O[H]
EC numbers: 1.14.14.35 (dimethylsulfone monooxygenase)

The same reaction in each source database:
- KEGG R10203: Dimethyl sulfone + 2 Reduced FMN + 2 Oxygen <=> Methanesulfonic acid + Formaldehyde + 2 FMN + 2 H2O
- ModelSEED rxn40080: 2 O2 + 2 FMNH2 + Dimethyl sulfone = 2 H2O + 2 FMN + Formaldehyde + H+ + methanesulfonate
